Hexadecanol (cpd00613) in ModelSEED biochemistry

formula C16H34O, charge 0, mass 242.0; SMILES CCCCCCCCCCCCCCCCO; InChIKey BXWNKGSJHAJOGX-UHFFFAOYSA-N

Synonyms: 1-Hexadecanol; 1-cetanol; 1-hexadecanol; 1-hexadecyl alcohol; 16-Hexadecanol; 16-hexadecanol; Cetyl alcohol; Cetylalkohol

KEGG C00823; MetaCyc CPD-348; ChEBI 16125

Formed in:
- 2 NADPH + 2 H+ + Palmitoyl-CoA <=> 2 NADP + CoA + Hexadecanol (rxn48296)
- 2 NADPH + 3 H+ + hexadecanoyl-acp <=> 2 NADP + Hexadecanol + ACP (rxn53684)
Consumed in:
- NAD + Hexadecanol <=> NADH + H+ + Hexadecanal (rxn01781, EC 1.1.1.164, 1.1.1.192)
- 0.052 Hexadecanol + 0.475 cis-hexadec-7-enol + 0.473 cis-octadec-9-enol <=> generic acyl alcohol for wax esters (rxn12350)
- O2 + Hexadecanol => H2O2 + Hexadecanal (rxn31905)
- Palmitoyl-CoA + Hexadecanol <=> CoA + 1-Hexadecyl hexadecanoate (rxn50767)
- Oleoyl-CoA + Hexadecanol <=> CoA + hexadecanyl (9Z)-octadecenoate (rxn50780)
- Hexadecanol + 16:1-delta9-CoA <=> CoA + 1-O-hexadecyl (9Z)-hexadecenoate (rxn50785)
- strcoa + Hexadecanol <=> CoA + hexadecanyl octadecanoate (rxn50786)
- Hexadecanol + Palmitoylglycerone phosphate <=> H+ + Palmitate + 1-O-hexadecylglycerone 3-phosphate (rxn51223)
- Hexadecanol + Stearoylglycerone phosphate <=> H+ + ocdca + 1-O-hexadecylglycerone 3-phosphate (rxn51233)
- Hexadecanol + Acylglycerone phosphate <=> Carboxylic acid + 1-O-hexadecylglycerone 3-phosphate (rxn51282)
- Hexadecanol + (9E)-octadec-9-enoyl-CoA <=> CoA + hexadecanyl (9E)-octadecenoate (rxn51860)
- Hexadecanol + Lauroyl-CoA <=> CoA + hexadecanyl dodecanoate (rxn51861)
- NADP + Hexadecanol <=> NADPH + H+ + Hexadecanal (rxn54664)